Rbmxl1: innate immunity interactions
Curated in InnateDB. Organism: Mus musculus.

- Eed physically associates with Rbmxl1 (physical association). coimmunoprecipitation, stem cell, embryo, PMID 24457600